Isopentenyl diphosphate biosynthesis via DXP pathway in Paenarthrobacter aurescens (strain TC1)

Class: Isoprenoid biosynthesis

Sub-pathway: isopentenyl diphosphate from 1-deoxy-D-xylulose 5-phosphate
Step 1 of 6: 1-deoxy-D-xylulose 5-phosphate reductoisomerase, gene dxr (AAur_1543), UniProt A1R4Z8, EC 1.1.1.267
  1-deoxy-D-xylulose 5-phosphate + NADPH + H(+) => 2-C-methyl-D-erythritol 4-phosphate + NADP(+) [RHEA:13717]
  Cofactors: Mg(2+), Mn(2+)
  Evidence for the pathway: by sequence model
Step 3 of 6: 4-diphosphocytidyl-2-C-methyl-D-erythritol kinase, gene ispE (AAur_1338), UniProt A1R4F8, EC 2.7.1.148
  4-CDP-2-C-methyl-D-erythritol + ATP = 4-CDP-2-C-methyl-D-erythritol 2-phosphate + ADP + H(+) [RHEA:18437]
  Function: Catalyzes the phosphorylation of the position 2 hydroxy group of 4-diphosphocytidyl-2C-methyl-D-erythritol.
  Evidence for the pathway: by sequence model
Step 5 of 6: 4-hydroxy-3-methylbut-2-en-1-yl diphosphate synthase (flavodoxin), gene ispG (AAur_1546), UniProt A1R501, EC 1.17.7.3
  (2E)-4-hydroxy-3-methylbut-2-enyl diphosphate + oxidized [flavodoxin] + H2O + 2 H(+) = 2-C-methyl-D-erythritol 2,4-cyclic diphosphate + reduced [flavodoxin] [RHEA:43604]
  Cofactors: [4Fe-4S] cluster
  Evidence for the pathway: by sequence model
